Asparagine and Aspartate metabolism

Organism: Plasmodium falciparum 3D7
Source: Malaria Parasite Metabolic Pathways (MPMP)

Category: Biochemistry > Amino acid metabolism

Roles in the map and the genes that fill them:
- Adenylosuccinate synthase (EC 6.3.4.4): PF3D7_1354500 (adenylosuccinate synthetase)
- Asparagine synthase (EC 6.3.5.4): PF3D7_0309500 (asparagine synthetase [glutamine-hydrolyzing], putative)
- Asparagine-tRNA ligase (EC 6.1.1.22): PF3D7_0211800 (asparagine--tRNA ligase); PF3D7_0509600 (asparagine--tRNA ligase)
- Aspartate carbamoyltransferase (EC 2.1.3.2): PF3D7_1344800 (aspartate carbamoyltransferase)
- Aspartate transaminase (EC 2.6.1.1): PF3D7_0204500 (aspartate transaminase)
- Aspartate-tRNA ligase (EC 6.1.1.12): PF3D7_0102900 (aspartate--tRNA ligase); PF3D7_0514300 (aspartate--tRNA ligase, putative)
